Platelet
Rostock disease maps (immune cells, liver, lysosome). Organism: Homo sapiens.

Steps:
- liver injury activates platelet accumulation
- kupffer cell activation [Kupffer cell] and platelet accumulation catalyses platelet migration
- platelet migration activates platelet activation [Platelet]
- sphingosine-1-phosphate [Platelet] => sphingosine-1-phosphate (transport; catalysed by kupffer cell activation [Kupffer cell] and platelet activation [Platelet]; PMID 22811921)
- platelet activation [Platelet] may activate LSEC proliferation [LSEC]
- platelet activation [Platelet] activates IGF1 [Platelet]
- platelet activation [Platelet] activates HGF [Platelet]
- platelet activation [Platelet] activates VEGF [Platelet]
- IL6 [LSEC] => IL6 (transport; catalysed by sphingosine-1-phosphate; PMID 22811921)
- VEGF [LSEC] => VEGF (transport; catalysed by sphingosine-1-phosphate; PMID 25371278)
- IL6 activates IL6ST [Hepatocyte] (PMID 22811921)
- IL6 activates MET [Hepatocyte] (PMID 22811921)
- STAT3 [Hepatocyte] => 2xSTAT3 {phosphorylated} [Hepatocyte] (catalysed by IL6ST [Hepatocyte]; PMID 22811921)
- 2xSTAT3 {phosphorylated} [Hepatocyte] activates Hepatocyte Proliferation [Hepatocyte nucelus] (PMID 22811921)
- Hepatocyte Proliferation [Hepatocyte nucelus] activates liver regeneration [Hepatocyte nucelus]
- MET [Hepatocyte] activates PIK3CA [Hepatocyte] (PMID 22811921)
- MET [Hepatocyte] activates MAPK-ERK signaling [Hepatocyte] (PMID 22811921)
- AKT1 [Hepatocyte] => AKT1 {phosphorylated} [Hepatocyte] (catalysed by PIK3CA [Hepatocyte]; PMID 22811921)
- GSK3B [Hepatocyte] => GSK3B {phosphorylated} [Hepatocyte] (catalysed by AKT1 {phosphorylated} [Hepatocyte]; PMID 22811921)
- MTOR [Hepatocyte] => MTOR {phosphorylated} [Hepatocyte] (catalysed by AKT1 {phosphorylated} [Hepatocyte]; PMID 22811921)
- GSK3B {phosphorylated} [Hepatocyte] activates Hepatocyte Proliferation [Hepatocyte nucelus] (PMID 22811921)
- RPS6KB2 [Hepatocyte] => RPS6KB2 {phosphorylated} [Hepatocyte] (catalysed by MTOR {phosphorylated} [Hepatocyte]; PMID 22811921)
- RPS6KB2 {phosphorylated} [Hepatocyte] activates Hepatocyte Proliferation [Hepatocyte nucelus] (PMID 22811921)
- MAPK-ERK signaling [Hepatocyte] activates Hepatocyte Proliferation [Hepatocyte nucelus] (PMID 22811921)
- VEGF activates MET [Hepatocyte] (PMID 31720801)
- IGF1 [Platelet] => IGF1 (transport)
- IGF1 activates MET [Hepatocyte] (PMID 22811921)
- HGF [Platelet] => HGF (transport)
- HGF activates MET [Hepatocyte] (PMID 31720801)
- VEGF [Platelet] => VEGF (transport)
- stellate cell activation [hepatic stellate cell] activates HGF [hepatic stellate cell]
- HGF [hepatic stellate cell] => HGF (transport; PMID 22811921)
- DAMPs activates TLR4 [Platelet]
- TLR4 [Platelet] activates platelet activation [Platelet]
- LPS activates TLR4 [Platelet]
- COL1A1 activates GPVI [Platelet]
- GPVI [Platelet] activates platelet activation [Platelet] (PMID 36741844)
- TNF activates TNFRSF1A [Hepatocyte] (PMID 22811921)
- TNF activates MET [Hepatocyte] (PMID 22811921)
- NFKB:NFKBIA (NFKBIA:NFKB1:RELA) [Hepatocyte] => NFKB:NFKBIA-P (NFKBIA {phosphorylated}:RELA:NFKB1) [Hepatocyte] (catalysed by TNFRSF1A [Hepatocyte])
- NFKB:NFKBIA-P (NFKBIA {phosphorylated}:RELA:NFKB1) [Hepatocyte] => NFKBIA {phosphorylated} [Hepatocyte] + NFKB complex (NFKB1:RELA) {active} [Hepatocyte] (dissociation)
- NFKB complex (NFKB1:RELA) {active} [Hepatocyte] activates Hepatocyte Proliferation [Hepatocyte nucelus] (PMID 22811921)

Genes: NFKBIA, NFKB1, RELA, IL6, IGF1, HGF, IL6ST, STAT3, TNFRSF1A, TNF, PIK3CA, AKT1, GSK3B, MTOR, RPS6KB2, MET, VEGFA, TLR4, GP6, COL1A1

Small molecules and drugs: sphingosine-1-phosphate, DAMPs, LPS

Outcomes and processes: Hepatocyte Proliferation, kupffer cell activation, liver injury, platelet accumulation, platelet migration, stellate cell activation, platelet activation, MAPK-ERK signaling, LSEC proliferation, liver regeneration